ModelSEED biochemistry: reactions without an EC number (Primary Database) (part 27 of 108)

21104 reactions.

NADH + O2 + H+ + E-but-2-ene => H2O + NAD + E-2R,3R-epoxybutane
  unnamed reaction, rxn42852; MetaCyc RXN-17624
H2O + Man8GlcNAc2-protein-A123B13 <=> beta-D-Mannose + Man7GlcNAc2-protein-A123B1
  unnamed reaction, rxn42853; MetaCyc RXN-18926
O2 + Reduced flavin + 20,26-dihydroxyecdysone <=> 2 H2O + H+ + Flavin + 20-hydroxyecdysone-26-aldehyde
  20-hydroxyecdysone-26-aldehdye synthase, rxn42854; MetaCyc RXN-14738
H+ + Acceptor + phosphinomethylisomalate <=> CO2 + 4-(Hydroxyphosphinyl)-2-oxobutyric acid + Donor-H2
  unnamed reaction, rxn42855; MetaCyc RXN-10831; not balanced as written (CPDFORMERROR)
Quinol => Hydroxyquinol
  1,2,4-benzenetriol synthase, rxn42856; MetaCyc RXN-13561; not balanced as written (MI:O:1)
O2 + Lupeol + Reduced flavin <=> H2O + H+ + Betulin + Flavin
  unnamed reaction, rxn42857; MetaCyc RXN-13497
ATP + 3-Hydroxyquinaldic acid => PPi + 3-hydroxyquinaldate adenylate
  unnamed reaction, rxn42858; MetaCyc RXN-17170
H+ + Charged-PHE-tRNAs + Protein-N-terminal-L-Arginine <=> PHE-tRNAs + L-phenylalanyl-L-arginyl-Protein
  unnamed reaction, rxn42859; MetaCyc RXN-17847
H2O + 3-Oxoacyl-[acyl-carrier protein] <=> H+ + ACP + 3-Oxo acid
  unnamed reaction, rxn42860; MetaCyc RXN-17836; not balanced as written (MI:C:11/H:21/N:2/O:7/P:1|CI:-2)
C15812 + Unsulfurated-Sulfur-Acceptors <=> L-Cysteine-Desulfurases + Sulfurated-Sulfur-Acceptors
  unnamed reaction, rxn42862; MetaCyc RXN-12587; not balanced as written (MI:C:-1/H:1/N:-1/O:-1|CI:1)
O2 + 4-trans-undecenoyl-CoA => H2O2 + 2-trans, 4-trans-undecadienoyl-CoA
  unnamed reaction, rxn42864; MetaCyc RXN-14789
ATP + L-Tyrosine + CPD-17997 <=> PPi + AMP + ACP + fusaridione A
  fusaridionone A synthetase, rxn42865; MetaCyc RXN-16699; not balanced as written (CI:-1)
NADP + GDP-beta-L-fucose <=> NADPH + H+ + GDP-4-keto-6-L-deoxygalactose
  unnamed reaction, rxn42866; MetaCyc FCLREDUCT-RXN
D-chiro-Inositol + UDP-D-galactopyranose <=> UDP + H+ + 2-O-alpha-D-galactopyranosyl-D-chiro-inositol
  unnamed reaction, rxn42867; dG'0 -1.5 +/- 0.5 kcal/mol (eQuilibrator); MetaCyc RXN-8435
(R)-3-Hydroxycapryloyl-CoA <=> H2O + (2E)-Octenoyl-CoA
  unnamed reaction, rxn42868; dG'0 0.6 +/- 0.4 kcal/mol (eQuilibrator); MetaCyc RXN-14276; Rhea 40187, 40188, 40189, 40190
ATP + CoA + 2R-HYDROXY-FATTY-ACIDS <=> PPi + AMP + R2-2OH-Straight-Chain-234-Sat-FA-CoA
  straight chain (R)-2-hydroxy fatty acyl-CoA ligase, rxn42869; MetaCyc RXN66-474
D-Arginine + Acceptor <=> Donor-H2 + 5-carbamimidamido-2-iminopentanoate
  unnamed reaction, rxn42871; MetaCyc RXN-15849; not balanced as written (CPDFORMERROR)
(+)-dehydrodiconiferyl acid gem-diol => H2O + (+)-DCA-CL
  unnamed reaction, rxn42872; MetaCyc RXN-18024
ETF-Oxidized + (11Z)-hexadecenoyl-CoA <=> ETF-Reduced + (2E,11Z)-hexadec-2,11-dienoyl-CoA
  unnamed reaction, rxn42873; MetaCyc RXN-16557
UDP-glucose + quercetin-3-gentiotrioside <=> UDP + H+ + quercetin-3-gentiotetraside
  quercetin-3-gentiotioside 1,6-glucosyltransferase, rxn42879; dG'0 -3.0 +/- 0.6 kcal/mol (eQuilibrator); MetaCyc RXN-13799
3 O2 + Caryophyllin + 3 Reduced flavin <=> 4 H2O + 4 H+ + 3 Flavin + gypsogenate
  unnamed reaction, rxn42880; MetaCyc RXN-19691
UDP-glucose + 13-[(2-O-.beta.-D-Glucopyranosyl-.alpha.-D-glucopyranosyl)oxy]kaur-16-en-18-oic acid .beta.-D-glucopyranosyl ester <=> UDP + H+ + 19-O-beta-glucopyranosyl-13-O-(beta-glucopyranosyl(1-2)-beta-glucopyranosyl(1-3))-beta-glucopyranosyl-13-hydroxykaur-16-en-19-oic acid
  stevioside 3'-O-UDP glucosyltransferase, rxn42881; MetaCyc RXN-13517
H2O + H+ + CPD3DJ-82 <=> Sphinganine + Carboxylates
  unnamed reaction, rxn42883; MetaCyc RXN-13733
16:1-delta9-CoA + ETF-Oxidized <=> ETF-Reduced + (2E,9Z)-hexadecenoyl-CoA
  unnamed reaction, rxn42884; MetaCyc RXN-17788
NADPH + O2 + H+ + Trp-Tryptophanyl-Carrier-Proteins <=> H2O + NADP + Beta-hydroxy-Trp-Tryptophanyl-CP
  unnamed reaction, rxn42888; MetaCyc RXN-17147
4-Coumarate => 2',4'-Dihydroxycinnamic acid
  unnamed reaction, rxn42889; MetaCyc RXN-14167; not balanced as written (MI:O:1)
H2O + 4,4'-Diapolycopenedial + Acceptor <=> H+ + Donor-H2 + 4,4'-diapolycopen-4-al-4'-oate
  unnamed reaction, rxn42891; MetaCyc RXN-18994; not balanced as written (CPDFORMERROR)
Acetyl-CoA + 3-hydroxytrichothecene <=> CoA + isotrichodermin
  isotrichodermol acetyltransferase, rxn42892; MetaCyc RXN-17035
18-Hydroxyoleate + A-LIPID-HYDROPEROXIDE <=> Alcohol + 9,10-Epoxy-18-hydroxystearate
  unnamed reaction, rxn42893; MetaCyc RXN-1064
S-Adenosyl-L-methionine + (2R,3aS,5aR,5bS,9S,13S,14R,16aS,16bR)-2- {[(3R,4R,5R,6S)-4,5-dihydroxy-3-methoxy-6-methyloxan-2-yl]oxy}-9-ethyl-13-hydroxy-14-methyl-1H,2H,3H,3aH,5aH,5bH,6H,7H,9H,10H,11H,12H,13H,14H,15H,16aH,16bH-as-indaceno[3,2-d]oxacyclododecane-7,15-dione <=> S-Adenosyl-homocysteine + H+ + (2R,3aS,5aR,5bS,9S,13S,14R,16aS,16bR)-9-ethyl-13-hydroxy-2-{[(3R,4R,5S,6S)-5-hydroxy-3,4-dimethoxy-6-methyloxan-2-yl]oxy}-14-methyl-1H,2H,3H,3aH,5aH,5bH,6H,7H,9H,10H,11H,12H,13H,14H,15H,16aH,16bH-as-indaceno[3,2-d]oxacyclododecane-7,15-dione
  spinosyn 3'-O-methyltransferase, rxn42896; MetaCyc RXN-13632
2 NADP + ent-Epicatechin <=> 2 NADPH + 3 H+ + IdB 1027
  unnamed reaction, rxn42897; MetaCyc RXN-17718
2 O2 + 2 L-hydroxyarginine + Reduced-flavodoxins <=> 2 H2O + 2 Citrulline + 2 NO + Oxidized-flavodoxins
  unnamed reaction, rxn42900; MetaCyc RXN-13567; not balanced as written (CI:-2)
2 H2O + methanofuran b => 2 L-Glutamate + 4-[N-gamma-L-glutamyl-)-p-(beta-aminoethyl)phenoxy-methyl]-2-(aminomethyl)furan
  unnamed reaction, rxn42902; MetaCyc RXN-15949
O2 + 2 Dehydroascorbate => 2 H+ + 2 2,3-cyclic oxalyl theronolactone
  unnamed reaction, rxn42905; MetaCyc RXN-12869
O2 + Reduced flavin + (+)-piperitol <=> 2 H2O + H+ + Flavin + (+)-sesamin
  unnamed reaction, rxn42906; MetaCyc RXN-8696
O2 + Reduced flavin + 9beta-stemod-13(17)-en-19-al <=> H2O + 2 H+ + Flavin + syn-Stemoden-19-oate
  syn-stemod-13(17)-en-19-al monooxygenase, rxn42908; MetaCyc RXN-15440
CoA + (L-firefly luciferyl)adenylate => AMP + H+ + L-firefly luciferyl-CoA
  unnamed reaction, rxn42909; MetaCyc RXN-18842
H+ + lipid A-core + L-1-PHOSPHATIDYL-ETHANOLAMINE <=> 1,2-Diacyl-sn-glycerol + lipid A-core-pyrophosphoethanolamine
  unnamed reaction, rxn42910; MetaCyc RXN-14379; not balanced as written (MI:C:-8/H:-13/N:-1/O:-5)
O2 + H+ + 4alpha-formyl,4beta,14alpha-dimethyl-9beta,19-cyclo-5alpha-cholest-24-en-3beta-ol + 2 FERROCYTOCHROME-B5 <=> H2O + 4alpha-carboxy,4beta,14alpha-dimethyl-9beta,19-cyclo-5alpha-cholest-24-en-3beta-ol + 2 FERRICYTOCHROME-B5
  unnamed reaction, rxn42911; MetaCyc RXN-11948
H2O + Loaded-GdnH <=> H+ + ACP + (2S,3S,7R)-2-amino-3-amino-7-hydroxy-8-(2-iminoimidazolidin-4-yl)octanoate
  unnamed reaction, rxn42912; MetaCyc RXN-16913; not balanced as written (MI:C:-3/H:-4/N:-1/O:-1/R:-1|CI:-2)
H+ + 3,6,8-trimethyl-2-oxo-4-hydroxy-4-carboxy-5-ureidoimidazoline => CO2 + S-(+)-3,6,8-trimethylallantoin
  3,6,8-trimethyl-2-oxo-4-hydroxy-4-carboxy-5-ureidoimidazoline decarboxylase, rxn42913; MetaCyc RXN-15456
O2 + 2 H+ + 2 FERROCYTOCHROME-B5 + CPD-17354 <=> 2 H2O + 2 FERRICYTOCHROME-B5 + CPD-17355
  unnamed reaction, rxn42914; MetaCyc RXN-12797
H2O + Starch <=> Long-linear-glucans
  unnamed reaction, rxn42915; MetaCyc RXN-14348; not balanced as written (CPDFORMERROR)
H+ + Cl- => GSH + Dinitrochlorobenzene
  unnamed reaction, rxn42917; MetaCyc GST-RXN; not balanced as written (MI:C:-16/H:-18/N:-5/O:-10/S:-1|CI:1)
Acetyl-CoA + S-(4-hydroxy-1-methylpentanyl)-L-cysteine <=> CoA + H+ + 3-methylbutanol-N-acetyl-L-cysteine
  unnamed reaction, rxn42919; dG'0 -5.6 +/- 0.5 kcal/mol (eQuilibrator); MetaCyc RXN-19733
(3R)-hydroxy-nonanoyl-CoA <=> H2O + 2-trans-nonenoyl-CoA
  unnamed reaction, rxn42920; dG'0 0.6 +/- 0.4 kcal/mol (eQuilibrator); MetaCyc RXN-14794
NADH + H+ => NAD + Shikimate
  unnamed reaction, rxn42921; MetaCyc RXN-11174, RXN-20484; not balanced as written (MI:C:-7/H:-7/O:-5|CI:1)
ACP + 17-(4-hydroxyphenyl)heptadecanoyl adenylate <=> AMP + H+ + 17-4-hydroxyphenylheptadecanoyl-PpsAE
  unnamed reaction, rxn42924; MetaCyc RXN-18538; not balanced as written (MI:C:3/H:4/N:1/O:1/R:1|CI:2)
O2 + Tabersonine + Reduced flavin <=> H2O + H+ + Flavin + (3R)-3-hydroxy-1,2-didehydro-2,3-dihydrotabersonine
  unnamed reaction, rxn42925; MetaCyc RXN-18615
NAD + 3beta,12alpha-dihydroxy-5beta-cholan-24-oate <=> NADH + H+ + 12alpha-hydroxy-3-oxo-5beta-cholan-24-oate
  unnamed reaction, rxn42927; dG'0 2.2 +/- 0.4 kcal/mol (eQuilibrator); MetaCyc RXN-17397; Rhea 47492, 47493, 47494, 47495
Pyruvate + H+ + (E)-oct-2-enal => CO2 + (S)-3-acetyloctanal
  unnamed reaction, rxn42928; MetaCyc RXN-15769; Rhea 42832, 42833, 42834, 42835
O2 + 2 Pentagalloyl-beta-D-glucose => 2 H2O + 2 Eugeniin
  unnamed reaction, rxn42929; MetaCyc RXN-8719
H2O + Triglyceride <=> H+ + Diacylglycerides + Fatty-Acids
  unnamed reaction, rxn42930; MetaCyc RXN-19278; not balanced as written (MI:C:-2/O:-2/R:1|CI:1)
D-Glucose + Daphnetin => H2O + 7-hydroxy-8-[(2S,3R,4S,5S,6R)-3,4,5-trihydroxy-6-(hydroxymethyl)oxan-2-yl]oxychromen-2-one
  daphnin transglucosylase (8-O-glucosyltransferase activity), rxn42931; dG'0 -13.7 +/- 0.4 kcal/mol (eQuilibrator); MetaCyc RXN-13454
S-Adenosyl-L-methionine + 4-Hydroxyglucobrassicin => S-Adenosyl-homocysteine + H+ + 4-Methoxyglucobrassicin
  unnamed reaction, rxn42934; MetaCyc RXN-2163
NADPH + O2 + H+ + stipitaldehydate => 2 H2O + NADP + Stipitatonate
  unnamed reaction, rxn42936; MetaCyc RXN-16831
O2 + 3-Methylcatechol => H+ + 2-hydroxy-5-methyl-6-oxohexa-2,4-dienoate
  Methylcatechol 2,3-dioxygenase, rxn42937; MetaCyc CATECHOL-2-3-DIOXYGENASE-RXN
M_R_Methylmalonate_semialdehyde <=> (S)-Methylmalonate semialdehyde
  unnamed reaction, rxn42938; dG'0 0.0 +/- 0.0 kcal/mol (eQuilibrator); MetaCyc RXN-14056
Betanin + 1-O-coumaroyl-beta-D-glucose <=> D-Glucose + lampranthin I
  1-O-p-coumaroyl glucose:p-coumaroyl transferase, rxn42939; dG'0 -1.7 +/- 0.4 kcal/mol (eQuilibrator); MetaCyc RXN-14450
12-ethyl-71,71-dihydroxy-8-propylbacteriochlorophyllide c <=> H2O + 12-ethyl-8-propylbacteriochlorophyllide e
  unnamed reaction, rxn42940; MetaCyc RXN-17462
H2O + 2 Lauroyl-CoA <=> 2 CoA + H+ + (2R)-2-decyl-3-oxotetradecanoate
  unnamed reaction, rxn42941; dG'0 -0.5 +/- 0.7 kcal/mol (eQuilibrator); MetaCyc RXN-18566
H2O + alpha-D-ribose-1-[N-(phosphonomethyl)glycine] 5-triphosphate => PPi + H+ + alpha-D-ribose-1-[N-(phosphonomethyl)glycine] 5-phosphate
  unnamed reaction, rxn42943; dG'0 -9.5 +/- 1.6 kcal/mol (dGPredictor); MetaCyc RXN-17958
CDPcholine + (Chol-P-GalNAc)-GalNAc-(Rib-ol)-P-Glc-AATGal-PP-undecaprenol <=> CMP + H+ + (Chol-P-GalNAc)-(Chol-P-GalNAc)-(Rib-ol)-P-Glc-AATGal-PP-undecaprenol
  unnamed reaction, rxn42945; MetaCyc RXN-18047
DMAPP + ochrindole D => PPi + 2-hydroxy-6-(1H-indol-3-yl)-5-(3-methylbut-2-en-1-yl)-3-[2-(2-methylbut-3-en-2-yl)-1H-indol-3-yl]-1,4-benzoquinone
  unnamed reaction, rxn42947; MetaCyc RXN-15621
NADP + (3R)-hydroxy-20:2delta11,14 <=> NADPH + H+ + (11Z,14Z)-3-oxoicosa-11,14-dienoyl-CoA
  unnamed reaction, rxn42950; dG'0 6.3 +/- 0.3 kcal/mol (eQuilibrator); MetaCyc RXN-16095; Rhea 39299, 39300, 39301, 39302
H2O + (E)-4-[[3-(acetylhydroxyamino)propyl]-amino]-2-hydroxy-2-[2-[3-[hydroxy(1-oxo-2-decenyl)amino]propyl]amino]-2-oxoethyl]-4-oxobutanoic acid => H+ + octanoate + rhizobactin 1021 core
  unnamed reaction, rxn42952; MetaCyc RXN-685; not balanced as written (MI:O:-1)
NH3 + 2-keto-3-deoxygluconate => H2O + (4S,5R)-4,5,6-trihydroxy-2-iminohexanoate
  unnamed reaction, rxn42953; MetaCyc RXN-15573; Rhea 49544, 49545, 49546, 49547
O2 + 4-bromo-2,3-dihydroxydiphenyl ether => H+ + (2Z,4E)-2-hydroxy-6-oxo-(4-bromophenoxy)-hexa-2,4-dienoate
  unnamed reaction, rxn42954; MetaCyc RXN-17344
O2 + 3 H+ + Palmitoyl-ACP + 2 Reduced-ferredoxins <=> 2 H2O + 2 Oxidized-ferredoxins + Palmitoleoyl-ACPs
  unnamed reaction, rxn42955; MetaCyc RXN-8389; not balanced as written (CI:-1)
H+ + Acceptor + 3-phosphonomethylmalate <=> CO2 + 2-Oxo-4-phosphonobutanoate + Donor-H2
  unnamed reaction, rxn42958; MetaCyc RXN-15076; not balanced as written (CPDFORMERROR)
H2O + H+ + N-Acyl-L-amino acid <=> Carboxylates + Aromatic-L-Amino-Acids
  unnamed reaction, rxn42959; MetaCyc RXN-13683
FeS-Cluster-Co-Chaperones + CD-SP-2Fe2S-Complex <=> L-Cysteine-Desulfurases + Co-chaperone-SP-2Fe2S-Complex
  unnamed reaction, rxn42960; MetaCyc RXN-14388; not balanced as written (CPDFORMERROR)
CoA + Apo-Aryl-Carrier-Proteins <=> Adenosine 3-5-bisphosphate + H+ + Holo-Aryl-Carrier-Proteins
  unnamed reaction, rxn42961; MetaCyc RXN-19493
2,2-dihydroxyspirilloxanthin => H2O + 2-Ketospirilloxanthin
  unnamed reaction, rxn42965; MetaCyc RXN-15628; Rhea 49348, 49349, 49350, 49351
H2O + NAD + 3-hydroxy-3-methyl-butanal => NADH + 2 H+ + 3-hydroxy-3-methylbutanoate
  unnamed reaction, rxn42966; dG'0 -8.6 +/- 0.4 kcal/mol (eQuilibrator); MetaCyc RXN-17671
alpha-C-phycoerythrins-PEB84 <=> L-Cysteine-Desulfurases + (2R,3E)-phycoerythrobilin
  unnamed reaction, rxn42970; MetaCyc RXN-15997; also called C-phycoerythrin cysteine-84 phycoerythrobilin lyase; cpeY (gene name)
Malonyl-acyl-carrierprotein- + a cis,cis-delta9,21-C40:2-[acp] <=> CO2 + ACP + a cis,cis-delta11,23-3-oxo-C42:2-[acp]
  cis,cis-delta11,23-3-oxo-C42:2-[acyl-carrier protein] synthase, rxn42971; MetaCyc RXN1G-580
2 NADPH + 2 O2 + 2 H+ + echinocandin D => 2 H2O + 2 NADP + echinocandin C
  echinocandin D dihydroxylase, rxn42972; MetaCyc RXN-16507
O2 + 2-(6-oxo-1-oxaspiro[2.5]octa-4-glucosyl)-6-hydroxy-1-benzofuran-3-one <=> H2O2 + 6-hydroxy-2-(4-glucosyl-phenoxymethylene)-benzofuran-3-one
  unnamed reaction, rxn42973; MetaCyc RXN-16236
2 NADPH + 2 H+ + (11Z)-Tetradecenoyl-CoA <=> 2 NADP + CoA + (11Z)-tetradec-11-enol
  unnamed reaction, rxn42975; dG'0 -5.3 +/- 0.6 kcal/mol (eQuilibrator); MetaCyc RXN-16551
S-Adenosyl-L-methionine + precorrin-7 <=> S-Adenosyl-homocysteine + 2 H+ + Precorrin 8
  unnamed reaction, rxn42977; MetaCyc RXN-13826; Rhea 35387, 35388, 35389, 35390
O2 + Isoliquiritigenin + Reduced flavin <=> H2O + H+ + Butein + Flavin
  unnamed reaction, rxn42979; MetaCyc RXN-8009
Colitose <=> 3,6-dideoxy-L-xylo-hexose
  unnamed reaction, rxn42980; dG'0 0.3 +/- 0.3 kcal/mol (eQuilibrator); MetaCyc RXN-15222
C15812 + Red-Thioredoxin <=> H2S + L-Cysteine-Desulfurases + Ox-Thioredoxin
  unnamed reaction, rxn42982; MetaCyc RXN-18703; not balanced as written (MI:C:-1/H:-1/N:-1/O:-1)
H2O + Rutin <=> beta-L-Rhamnose + glucosyl 3-quercetin
  rutin rhamnosidase, rxn42983; dG'0 -1.5 +/- 0.4 kcal/mol (eQuilibrator); MetaCyc RXN-13788
2-keto-4-pentenoate <=> (2Z)-2-hydroxypenta-2,4-dienoate
  unnamed reaction, rxn42984; dG'0 4.5 +/- 0.4 kcal/mol (eQuilibrator); MetaCyc RXN-7282
UDP-glucose + 3,6,7,2',4'-pentamethylquercetagetin => UDP + H+ + 3,6,7,2',4'-pentamethylquercetagetin 3'-O-beta-D-glucoside
  unnamed reaction, rxn42985; dG'0 -18.4 +/- 0.5 kcal/mol (eQuilibrator); MetaCyc RXN-13878
O2 + Gibberellin A12 aldehyde + Reduced flavin <=> H2O + H+ + Gibberellin A14 aldehyde + Flavin
  unnamed reaction, rxn42987; MetaCyc RXN-6545
RNA-Containing-Guanosine <=> 5Prime-OH-Terminated-RNAs + RNA-3-Guanosine-23-Cyclophosphate
  unnamed reaction, rxn42990; MetaCyc RXN-19926
H+ + NAD-P-OR-NOP + dimeric 9-hydroxyrubrofusarin-fuscofusarin <=> NADH-P-OR-NOP + 5-hydroxy-7-(5-hydroxy-8-methoxy-2-methyl-4,6,9-trioxobenzo[g]chromen-7-yl)-8-methoxy-2-methylbenzo[g]chromene-4,6,9-trione
  unnamed reaction, rxn42991; MetaCyc RXN-16931
3 H+ + 2 Cbl + Oxidized-Flavoproteins <=> 2 Vitamin B12r + Reduced-Flavoproteins
  unnamed reaction, rxn42992; MetaCyc RXN-19341; not balanced as written (MI:-:-2)
2 O2 + Acetylcysteine + 2 3-amino-4-hydroxybenzaldehyde => 3 H2O + Formate + H+ + 1-[[2-(acetylamino)-2-carboxyethyl]thio]-2-amino-3-oxo-8-formyl-3H-phenoxiazine
  unnamed reaction, rxn42994; MetaCyc RXN-13868; Rhea 41424, 41425, 41426, 41427
3 H+ + DMAPP + Apigenin <=> PPi + Desmethylxanthohumol
  unnamed reaction, rxn42995; MetaCyc RXN-7820; not balanced as written (CI:-2)
6-hydroxy-allocryptopine => 2 H2O + 12,13-dihydrochelerythrine
  unnamed reaction, rxn42996; MetaCyc RXN-15541
NAD-P-OR-NOP + 5-chloro-3-oxoadipate <=> H+ + 2-Chloromaleylacetate + NADH-P-OR-NOP
  unnamed reaction, rxn42998; MetaCyc CHLOROMALERED-RXN
O2 + 2 H+ + 1-(9Z-octadecenoyl)-2-(7Z-hexadecenoyl)-3-O-beta-D-galactosyl-sn-glycerol, + 2 Reduced-ferredoxins <=> 2 H2O + 1-(9Z,12Z-octadecadienoyl)-2-(7Z-hexadecenoyl)-3-O-beta-D-galactosyl-sn-glycerol + 2 Oxidized-ferredoxins
  unnamed reaction, rxn42999; MetaCyc RXN-8296
(R)-Phenyllactyl-CoA <=> H2O + Cinnamoyl-CoA
  unnamed reaction, rxn43002; dG'0 0.6 +/- 0.4 kcal/mol (eQuilibrator); MetaCyc RXN-19883; Rhea 38355, 38356, 38357, 38358
O2 + 2 H+ + 1-(9Z-octadecenoyl)-2-(9Z,12Z-octadecadienoyl)-sn-glycero-3-phosphocholine + 2 FERROCYTOCHROME-B5 <=> 2 H2O + 1,2-(9Z,12Z-octadecadienoyl)-sn-glycero-3-phosphocholine + 2 FERRICYTOCHROME-B5
  unnamed reaction, rxn43005; MetaCyc RXN-8322
NADPH + O2 + H+ + Griseophenone C => 2 H2O + NADP + desmethyl-dehydro-dechlorogriseofulvin
  desmethyl-dehydro-dechlorogriseofulvin synthase, rxn43008; MetaCyc RXN-16544
ATP + CoA + Long-Chain-Fatty-Acids <=> PPi + AMP + Long-Chain-Acyl-CoAs
  unnamed reaction, rxn43010; MetaCyc RXN-7904
O2 + Apoaequorins-with-CTZ <=> Aequorins
  unnamed reaction, rxn43011; MetaCyc RXN-18860
NAD-P-OR-NOP + 3beta-hydroxy-4alpha-carboxy-sterols <=> CO2 + 3-Oxosteroids + NADH-P-OR-NOP
  unnamed reaction, rxn43013; MetaCyc RXN-13926
ATP + trans-4-Hydroxy-L-proline + CPD-17741 <=> ADP + Phosphate + H+ + CPD-17743
  unnamed reaction, rxn43015; MetaCyc RXN-16502
4 H2O + Man9GlcNAc2-proteins <=> 4 beta-D-Mannose + Mannosyl5-N-Glycans
  unnamed reaction, rxn43017; MetaCyc RXN-18911
ATP + L-Tyrosine + CPD-17125 <=> PPi + AMP + ACP + pretenellin A
  unnamed reaction, rxn43018; MetaCyc RXN-15883; not balanced as written (CI:-1)
H2O + RNASE-II-POLY-A-SUBSTRATE-MRNA <=> AMP + RNASE-II-SUBSTRATE-WITH-NO-POLY-A-TAIL
  unnamed reaction, rxn43021; MetaCyc RXN0-6524; not balanced as written (CPDFORMERROR)
2 O2 + Hexahomomethionine + 2 Reduced flavin <=> 3 H2O + CO2 + 2 H+ + 2 Flavin + 9-Methylthiononanaldoxime
  unnamed reaction, rxn43025; MetaCyc RXNQT-4313
S-CD-S-SP-Complex <=> CD-2S-SP-Complex
  unnamed reaction, rxn43026; MetaCyc RXN-14386; not balanced as written (CPDFORMERROR)
H+ + Farnesyldiphosphate + CPD-18867 <=> PPi + Bacterio-chlorophyll c
  unnamed reaction, rxn43027; MetaCyc RXN-17452; not balanced as written (MI:C:-4/H:-6|CI:1)
Linoleate + 9(S)-HPOT => Vernolic acid + 9(S)-HOT
  unnamed reaction, rxn43028; MetaCyc RXN-16219
GTP + H+ + 3-Prime-Phosphate-Terminated-RNAs <=> PPi + RNA-with-3-prime-pp-5-prime-G-cap
  unnamed reaction, rxn43031; MetaCyc RXN-17909
beta-D-GlcA-(1->4)-beta-D-GlcA-(1->4)-beta-D-Glc-DolP <=> alpha-D-GalA-(1->4)-beta-D-GlcA-(1->4)-beta-D-Glc-DolP
  unnamed reaction, rxn43032; dG'0 0.0 +/- 0.0 kcal/mol (eQuilibrator); MetaCyc RXN-19208
O2 + 4 1,2-Benzoquinone monoimine => 2 H2O + 2 Isophenoxazine
  unnamed reaction, rxn43033; MetaCyc RXN-13160
NAD + 7(8)-dihydroisojusticidin B => NADH + H+ + isojusticidin B
  unnamed reaction, rxn43034; MetaCyc RXN-19424
UDP-glucose + Luteolin 7-O-glucoside => UDP + 2 H+ + luteolin-7-O-gentiobioside
  unnamed reaction, rxn43036; MetaCyc RXN-13801
ATP + N-acetyl-D-galactosamine <=> ADP + H+ + N-Acetyl-D-galactosamine 6-phosphate
  unnamed reaction, rxn43039; dG'0 -2.6 +/- 0.4 kcal/mol (eQuilibrator); MetaCyc RXN-13547; Rhea 47676, 47677, 47678, 47679
H+ + 2-[2-(methylsulfanyl)ethyl]-3-oxobutanedioate => CO2 + 2-Oxo-5-methylthiopentanoic acid
  unnamed reaction, rxn43041; MetaCyc RXN-18198
PPi + (L-prolyl)adenylate => ATP + L-Proline
  unnamed reaction, rxn43042; MetaCyc RXN-19079; not balanced as written (MI:-:1)
NADPH + S-Adenosyl-L-methionine + 2 L-Cysteine + SALC => 4 H2O + NADP + Pyochelin
  unnamed reaction, rxn43044; MetaCyc RXN-11114; not balanced as written (MI:C:-14/H:-20/N:-6/O:-5/S:-1)
O2 + Reduced flavin + FLAVANONES <=> 2 H2O + H+ + Flavin + Flavones
  unnamed reaction, rxn43046; MetaCyc RXN-19646
O2 + FADH2 + (3Z,5S,6E,8E,10E)-1-aminododeca-3,6,8,10-tetraen-5-ol => H2O + FAD + (1E,3S,4Z)-7-amino-1-{3-[(1E)-prop-1-en-1-yl]oxiran-2-yl}hepta-1,4-dien-3-ol
  unnamed reaction, rxn43047; MetaCyc RXN-18636
Indoleacetate + Glucosylated-Glucose-Acceptors <=> IAA-N-Glc
  unnamed reaction, rxn43052; MetaCyc RXN-9076; not balanced as written (MI:H:-1/O:-1/R:-1)
3 S-Adenosyl-L-methionine + Acetyl-CoA + 12 H+ + 7 Malonyl-CoA + ACP + 8 NADH-P-OR-NOP <=> 6 H2O + 8 CoA + 7 CO2 + 3 S-Adenosyl-homocysteine + 8 NAD-P-OR-NOP + CPD-18282
  unnamed reaction, rxn43054; MetaCyc RXN-16959; not balanced as written (MI:C:3/H:4/N:1/O:1/R:1|CI:2)
ATP + L-Valine + 3-({[(2R,3R)-3-carbamoyloxiran-2-yl]carbonyl}amino)-L-alanine <=> ADP + Phosphate + H+ + 3-({[(2R,3R)-3-carbamoyloxiran-2-yl]carbonyl}amino)-L-alanyl-L-valine
  unnamed reaction, rxn43055; MetaCyc RXN-16294
H2O + 4-acetyloxybenzenesulfonic acid => Acetate + H+ + Phenolsulfonic acid
  unnamed reaction, rxn43056; dG'0 -13.5 +/- 0.8 kcal/mol (eQuilibrator); MetaCyc RXN-15638
H+ + Acceptor + 2-(glutathion-S-yl)-2-carboxypropane <=> CO2 + Donor-H2 + 2-(glutathion-S-yl)-propene
  unnamed reaction, rxn43058; MetaCyc RXN-16198; not balanced as written (CPDFORMERROR)
O2 + 5-pentadecatrienyl resorcinol-3-methyl ether + Donor-H2 <=> H2O + Acceptor + dihydrosorgoleone
  unnamed reaction, rxn43061; MetaCyc RXN-9620; not balanced as written (CPDFORMERROR)
2 H+ + Ascorbate radical + e- <=> L-Ascorbate
  unnamed reaction, rxn43062; MetaCyc RXN-15597; not balanced as written (MI:R:-1|CI:-1)
Formate + H+ + Ribonucleoside-Triphosphates <=> H2O + CO2
  unnamed reaction, rxn43064; MetaCyc RIBONUCLEOSIDE-TRIP-REDUCT-RXN; not balanced as written (MI:C:-5/H:-9/O:-12/P:-3/R:-1|CI:3)
Myrcene + Acceptor + hemigossypolone <=> HH3 + Donor-H2
  unnamed reaction, rxn43067; MetaCyc RXN-9178; not balanced as written (CPDFORMERROR)
2 S-Adenosyl-L-methionine + 16S-rRNA-adenine1408 + 2 Reduced-2Fe-2S-Ferredoxins <=> S-Adenosyl-homocysteine + L-Methionine + 5'-Deoxyadenosine + 23S-rRNA-2-O-methyladenosine1067 + 2 Oxidized-2Fe-2S-Ferredoxins
  unnamed reaction, rxn43069; MetaCyc RXN0-7007
Acetyl-CoA + Sophorosyloxy-FAs-O-6-Acet <=> CoA + Sophorosyloxy-FAs-O-6-Diacet
  unnamed reaction, rxn43071; MetaCyc RXN-13888; not balanced as written (CPDFORMERROR)
NADH + O2 + H+ + 3,5-dimethylphenol => H2O + NAD + 3-(hydroxymethyl)-5-methylphenol
  unnamed reaction, rxn43072; MetaCyc RXN-16952
Festuclavine => (2R,3S,4S,7R)-3-hydroxy-4,6-dimethyl-6,11-diazatetracyclo[7.6.1.02,7.012,16]hexadeca-1(16),9,12,14-tetraen-6-ium
  unnamed reaction, rxn43074; MetaCyc RXN-13479; not balanced as written (MI:O:1)
O2 + Reduced flavin + caffeoyl-4'-hydroxyphenyllactate <=> H2O + H+ + Rosmarinate + Flavin
  unnamed reaction, rxn43075; MetaCyc RXN-7629
O2 + Ferulate + Reduced flavin <=> H2O + Flavin
  unnamed reaction, rxn43078; MetaCyc RXN-1121; not balanced as written (MI:C:-10/H:-10/O:-5)
UDPglucuronate + Bilirubin <=> UDP + Bilirubin-glucuronoside
  unnamed reaction, rxn43079; dG'0 3.6 +/- 0.7 kcal/mol (eQuilibrator); MetaCyc RXN-19359
H2O + (E)-1-(L-cysteinylglycin-S-yl)-N-hydroxy-2-(4-hydroxyphenyl)ethan-1-imine => H+ + L-Serylglycine + p-Hydroxyphenylacetothiohydroximate
  unnamed reaction, rxn43080; MetaCyc RXN-18760
Charged-ARG-tRNAs + N-terminal-L-cysteine-sulfinate <=> ARG-tRNAs + L-arginyl-3-sulfino-L-alaninyl-Peptides
  unnamed reaction, rxn43081; MetaCyc RXN-17890
Selenocystathionine <=> Dehydroalanine + Selenohomocysteine
  unnamed reaction, rxn43082; MetaCyc RXN-15137
O2 + 2 H+ + 4 Reduced-ferredoxins + 2 3,5-dibromobenzene-1,2-diol <=> 2 H2O + HBr + 4 Oxidized-ferredoxins + 5-bromo-3-(3,5-dibromo-2-hydroxyphenoxy)benzene-1,2-diol
  unnamed reaction, rxn43083; MetaCyc RXN-19117
H2O + 2 O2 + RH <=> H+ + 2 O2- + Alcohols
  unnamed reaction, rxn43084; MetaCyc RXN-12615; not balanced as written (CI:-1)
NADPH + O2 + H+ + BCCP-monomers <=> H2O + NADP + EF-P-lysyl-hydroxylysine
  unnamed reaction, rxn43085; MetaCyc RXN0-7000; not balanced as written (MI:C:6/H:13/N:2/O:1|CI:1)
NADPH + O2 + H+ + 16-hydroxy-hexadecanoyl-CoA => H2O + NADP + 10,16-dihydroxypalmitoyl-CoA
  unnamed reaction, rxn43087; MetaCyc RXN-1062
O2 + 18R-HEPE => 5S-Hydroperoxy-18R-HEPE
  unnamed reaction, rxn43088; MetaCyc RXN66-495; Rhea 51968, 51969, 51970, 51971
H2O + 3-oxotetradecanoyl-acp <=> H+ + ACP + 3-oxo-myristate
  unnamed reaction, rxn43089; MetaCyc RXN-15280
GalNAc-GlcA-GalNAc-GlcA-Gal-Gal-Xyl-Pr <=> CHONDROITIN
  unnamed reaction, rxn43090; MetaCyc RXN-16326; not balanced as written (MI:H:-1/R:1)
2-Oxoglutarate + LysW-L-ornithine <=> L-Glutamate + LysW-L-glutamate-5-semialdehyde
  unnamed reaction, rxn43092; MetaCyc RXN-15007
Acetyl-CoA + L-methionyl-L-phenylalanyl-Protein <=> CoA + H+
  unnamed reaction, rxn43094; MetaCyc RXN-17856; not balanced as written (MI:C:-16/H:-21/N:-2/O:-3/R:-1/S:-1)
O2 + 2 FADH2 + 2,6-Dichlorohydroquinone => H2O + 2 FAD + H+ + Cl- + 6-Chlorohydroxyquinol
  unnamed reaction, rxn43095; MetaCyc RXN-10076
H2O + NADP + 3-hydroxy-4-methylbenzaldehyde => NADPH + 2 H+ + 3-hydroxy-4-methyl-benzoate
  unnamed reaction, rxn43096; dG'0 -8.6 +/- 0.4 kcal/mol (eQuilibrator); MetaCyc RXN-16955
3 H2O + Selenodiglutathione => 4 GSH + 2 H+ + Selenite
  Painter reaction, rxn43099; MetaCyc RXN-12864; not balanced as written (MI:C:-20/H:-30/N:-6/O:-12/S:-2|CI:2)
O2 + Isopimaradienol + Reduced flavin <=> H2O + H+ + Flavin + isopimara-7,15-diene-diol
  unnamed reaction, rxn43100; MetaCyc RXN-8536
H2O + RNA-Containing-Uridine <=> H+ + 5Prime-OH-Terminated-RNAs + RNA-3prime-Uridine-3prime-P
  unnamed reaction, rxn43104; MetaCyc RXN-19933
O2 + Arachidonate + Reduced flavin <=> H2O + H+ + 20-HETE + Flavin
  unnamed reaction, rxn43106; MetaCyc RXN-19677
H2O + CPD-17282 <=> 2 H+ + Eicosapentaenoic acid + RH
  unnamed reaction, rxn43108; MetaCyc RXN-16139; not balanced as written (CI:1)
H2O + (glutathion-S-yl)-bimane <=> Glycine + (gamma-glutamylcysteine-S-yl)-bimane
  unnamed reaction, rxn43109; dG'0 -2.5 +/- 0.6 kcal/mol (eQuilibrator); MetaCyc RXN-19570
DHICA + DHI + Indole-5,6-quinone + 5,6-Indolequinone-2-carboxylic acid <=> CPD-12378
  unnamed reaction, rxn43110; MetaCyc RXN-11408; not balanced as written (CPDFORMERROR)
H+ + 2-mononitroglycerol + NADH-P-OR-NOP <=> Nitrite + Glycerol + NAD-P-OR-NOP
  unnamed reaction, rxn43111; MetaCyc RXN-15257
hn + a cytosine-cytosine (6-4) photoproduct in DNA <=> H+ + two adjacent 2'-deoxycytidines in DNA
  unnamed reaction, rxn43113; MetaCyc RXN-19241
O2 + Ethanol + Reduced flavin <=> 2 H2O + H+ + Acetaldehyde + Flavin
  unnamed reaction, rxn43114; MetaCyc RXN66-2
OxyC-tricyclic <=> H+ + ACP + Pretetramid
  unnamed reaction, rxn43115; MetaCyc RXN-17983; not balanced as written (MI:C:-3/H:-3/N:-1/O:-1/R:-1|CI:-1)
O2 + 2 H+ + 4alpha-methyl-cholesta-8-enol + 2 FERROCYTOCHROME-B5 <=> H2O + 4alpha-hydroxymethyl-5alpha-cholesta-8-en-3beta-ol + 2 FERRICYTOCHROME-B5
  4alpha-methyl-cholesta-8-enol 4-hydroxylase, rxn43116; MetaCyc RXN66-20
beta-Ocimene + Acceptor + hemigossypolone-6-methyl ether <=> HB4 + Donor-H2
  unnamed reaction, rxn43117; MetaCyc RXN-9185; not balanced as written (CPDFORMERROR)
3 NADPH + O2 + 4 H+ + 3,5,7,9,11,13,15,17,19-nonaoxohenicosanoate => 5 H2O + 3 NADP + CO2 + homo-UWM6
  unnamed reaction, rxn43118; MetaCyc RXN-16842
Benzoyl-CoA + Optal <=> CoA + propyl benzoate
  unnamed reaction, rxn43119; MetaCyc RXN-18671
S-Adenosyl-L-methionine + PRPn + Donor-H2 <=> L-Methionine + H+ + Methane + 5'-Deoxyadenosine + Acceptor + 5-phospho-alpha-D-ribosyl 1,2-cyclic phosphate
  unnamed reaction, rxn43120; MetaCyc RXN0-6734; not balanced as written (CPDFORMERROR)
3,4-Dehydrorhodopin => Myxocoxanthin
  unnamed reaction, rxn43122; MetaCyc RXN-19178
H2O + Precursor Z + 2 SAMP-C-Terminal-thiol <=> 4 H+ + Molybdopterin + 2 N-Alkylglycine
  unnamed reaction, rxn43123; MetaCyc RXN-18694; not balanced as written (MI:O:-1|CI:2)
ATP + (6Z,9Z,12Z,15Z)-3-hydroxy-2-[(2Z,5Z,8Z,11Z)-tetradeca-2,5,8,11-tetraen-1-yl]octadeca-6,9,12,15-tetraenoate <=> PPi + AMP + 3-[(3Z,6Z,9Z,12Z)-pentadeca-3,6,9,12-tetraen-1-yl]-4-[(2Z,5Z,8Z,11Z)-tetradeca-2,5,8,11-tetraen-1-yl]oxetan-2-one
  unnamed reaction, rxn43124; MetaCyc RXN-18562
NADP + 2-(2,8-dihydroxytridecyl)-6-oxopyran-4-olate <=> NADPH + H+ + 2-(8-hydroxy-2-oxotridecyl)-6-oxopyran-4-olate
  unnamed reaction, rxn43125; dG'0 6.3 +/- 0.3 kcal/mol (eQuilibrator); MetaCyc RXN-16406
NADPH + O2 + H+ + (5R,7S,8R,10E,12R,13S)-5,7,13-trihydroxy-8,12-dimethyl-3-oxotetradec-10-enoyl-[acp] <=> H2O + NADP + MupA-Product
  unnamed reaction, rxn43126; MetaCyc RXN-19857
Thiothece-474 + 2 Acceptor <=> Okenone + 2 Donor-H2
  gamma-carotene desaturasemethyltransferase, rxn43128; MetaCyc RXN-16058; not balanced as written (CPDFORMERROR)
H2O + (13E)-labda-7,13-dien-15-yl diphosphate => PPi + (13E)-Labda-7,13-dien-15-ol
  unnamed reaction, rxn43129; MetaCyc RXN-14243; Rhea 32079, 32080, 32081, 32082
all-trans-Hexaprenyl diphosphate + Vanillate => PPi + 3-Hexaprenyl-4-hydroxy-5-methoxybenzoate
  unnamed reaction, rxn43130; MetaCyc RXN-14320
NADPH + H+ + tryptoquialanone => NADP + (4'R, 9S,9aS)-1-hydroxy-4'-(2-[(1S)-1-hydroxyethyl]-4-oxo-3,4-dihydroquinazolin-3-yl)-2,2-dimethyl-1,2,3,9a-tetrahydrospiro9imidazolidino(1,2-a] indole-9,2'-oxolane]-3,5'-dione
  unnamed reaction, rxn43131; dG'0 -18.5 +/- 1.7 kcal/mol (dGPredictor); MetaCyc RXN-16590
NAD + 3-(7'-Methylthio)heptylmalate <=> NADH + CO2 + 10-Methylthio-2-decanoic acid
  unnamed reaction, rxn43133; MetaCyc RXNQT-4178
O2 + 2 H+ + 24-Methylenecycloartanol + 2 FERROCYTOCHROME-B5 <=> H2O + 4alpha-hydroxymethyl,4beta,14alpha-dimethyl-9beta,19-cyclo-5alpha-ergost-24(241)-en-3beta-ol + 2 FERRICYTOCHROME-B5
  unnamed reaction, rxn43134; MetaCyc RXN-11926
H2O + Acetic ester <=> Acetate + H+ + Alcohols
  unnamed reaction, rxn43136; MetaCyc ACETYLESTERASE-RXN
H2O + CPD-18696 <=> CoA + Mycoketides
  mycoketide CoA thiolase, rxn43137; MetaCyc RXN-17309
Typhasterol + Acceptor <=> 3-Dehydroteasterone + Donor-H2
  unnamed reaction, rxn43139; MetaCyc RXN-718; not balanced as written (CPDFORMERROR)
D-Arabinose5-phosphate <=> D-arabinofuranose 5-phosphate
  unnamed reaction, rxn43142; dG'0 0.1 +/- 0.6 kcal/mol (eQuilibrator); MetaCyc RXN-16804
O2 + beta-apo-10'-carotenal => beta-Ionone + 4,9-dimethyldodeca-2,4,6,8,10-pentaene-1,12-dial
  all-trans-10'-apo-beta-carotenal dioxygenase, rxn43144; MetaCyc RXN-14334; Rhea 68452, 68453, 68454, 68455
O2 + Sitosterol + Reduced flavin <=> H2O + H+ + Flavin + (22alpha)-hydroxy-sitosterol
  unnamed reaction, rxn43145; MetaCyc RXN-7876
H2O + Beta-D-Galactosides <=> Galactose + Non-Galactosylated-Galactose-Acceptors
  unnamed reaction, rxn43146; MetaCyc 3.2.1.23-RXN
O2 + 2 H+ + 1-18:3-2-18:1-phosphatidylcholine + 2 FERROCYTOCHROME-B5 <=> 2 H2O + 1-18:3-2-18:2-phosphatidylcholine + 2 FERRICYTOCHROME-B5
  unnamed reaction, rxn43147; MetaCyc RXN-8330
NADP + D-idonate <=> NADPH + H+ + 5-dehydro-L-gluconate
  unnamed reaction, rxn43149; dG'0 6.4 +/- 0.3 kcal/mol (eQuilibrator); MetaCyc RXN-13774
ATP + SALC + ACP <=> PPi + AMP + Salicyl-NRPS
  unnamed reaction, rxn43150; MetaCyc RXN-19444; not balanced as written (MI:C:3/H:4/N:1/O:1/R:1|CI:2)
Protein-L-lysine + S-ubiquitinyl-UAP-E1-L-cysteine <=> H+ + L-Cysteine-Desulfurases + PROTEIN-N-UBIQUITYL-LYSINE
  unnamed reaction, rxn43152; MetaCyc RXN-16302
2 NADPH + O2 + 2 H+ + TCE => H2O + 2 NADP + Trichloroethanol
  unnamed reaction, rxn43153; MetaCyc RXN-9153
NAD + Glycine + THF-GLU-N <=> NADH + CO2 + NH3
  unnamed reaction, rxn43154; MetaCyc GCVMULTI-RXN; not balanced as written (MI:C:-20/H:-21/N:-7/O:-5/R:-1|CI:1)
Caffeoyl-CoA + cyanidin 3-O-[2"-O-(xylosyl)] glucoside <=> CoA + H+ + cyanidin 3-O-[2"-O-xylosyl) 6"-O-(caffeoyl) glucoside
  unnamed reaction, rxn43155; MetaCyc RXN-16784
gamma-Hydroxy-3-pyridinebutanoate + Acceptor <=> 3-Succinoylpyridine + Donor-H2
  unnamed reaction, rxn43158; MetaCyc RXN66-141; not balanced as written (CPDFORMERROR)
8-O-methylfusarubin alcohol => 8-O-methyl-5,10-dihydroxy-fusarubinaldehdye
  unnamed reaction, rxn43162; MetaCyc RXN-16861
(3Z)-oct-3-enoyl-CoA <=> (2E)-Octenoyl-CoA
  unnamed reaction, rxn43163; dG'0 0.0 +/- 0.0 kcal/mol (eQuilibrator); MetaCyc RXN-18752; Rhea 46044, 46045, 46046, 46047
O2 + H+ + Theobromine + NADH-P-OR-NOP <=> H2O + Formaldehyde + 7-Methylxanthine + NAD-P-OR-NOP
  theobromine N3-demethylase (NADH), rxn43164; MetaCyc RXN-11516
H2O + Uridine 2'-phosphate => Phosphate + Uridine
  unnamed reaction, rxn43168; dG'0 -4.0 +/- 0.5 kcal/mol (eQuilibrator); MetaCyc RXN-14510; Rhea 37355, 37356, 37357, 37358
Cytochromes-B-Reduced + Cytochromes-D-Oxidized <=> Cytochromes-D-Reduced + FERRICYTOCHROME-B5
  unnamed reaction, rxn43169; MetaCyc CYTD-RED-RXN
Geranyldiphosphate + 5-hydroxyanthrotainin => PPi + previridicatumtoxin
  unnamed reaction, rxn43171; MetaCyc RXN-16582
D-glucosone => 2-Dehydro-D-glucose
  unnamed reaction, rxn43172; dG'0 -6.2 +/- 0.4 kcal/mol (eQuilibrator); MetaCyc RXN-16611
O2 + Homomethionine + Reduced flavin <=> H2O + 2 H+ + Flavin + N-hydroxyhomomethionine
  unnamed reaction, rxn43173; MetaCyc RXN-13014
H+ + Malonyl-CoA + 3,5-dioxodecanoyl-CoA <=> CoA + CO2 + 3,5,7-Trioxododecanoyl-CoA
  olivetol synthase (tetraketide synthase), rxn43174; MetaCyc RXN-13663
2-Methylbutyryl-CoA + Acceptor <=> Donor-H2 + 2-methyl-3-butenoyl-CoA
  unnamed reaction, rxn43175; MetaCyc RXN-17596; not balanced as written (CPDFORMERROR)
3 H+ + Arsenate + 2 e- <=> H2O + Arsenite
  unnamed reaction, rxn43176; MetaCyc RXN-15817, RXN-15837; not balanced as written (MI:R:-2|CI:-2)
O2 + Reduced flavin + roquefortine F <=> H2O + H+ + Flavin + neoxaline
  unnamed reaction, rxn43178; MetaCyc RXN-16147
H+ + Methyl sulfide + MtsB-Proteins <=> MTTL
  unnamed reaction, rxn43179; MetaCyc RXN-8125; not balanced as written (MI:-:-1/C:-55/Co:-1/H:-83/N:-14/O:-9/R:-2)
Methanamine + 4-Hydroxyphenylacetaldehyde => H2O + 4-[(2Z)-2-(methylimino)ethyl]phenol
  unnamed reaction, rxn43180; MetaCyc RXN-15194